L-lysine biosynthesis via DAP pathway in Streptococcus pneumoniae (strain P1031)

Class: Amino-acid biosynthesis

Sub-pathway: (S)-tetrahydrodipicolinate from L-aspartate
Step 3 of 4: 4-hydroxy-tetrahydrodipicolinate synthase, gene dapA (SPP_1021), UniProt C1CK93, EC 4.3.3.7
  L-aspartate 4-semialdehyde + pyruvate = (2S,4S)-4-hydroxy-2,3,4,5-tetrahydrodipicolinate + H2O + H(+) [RHEA:34171]
  Location: Cytoplasm
  Evidence for the pathway: by sequence model
Step 4 of 4: 4-hydroxy-tetrahydrodipicolinate reductase, gene dapB (SPP_1580), UniProt C1CLQ6, EC 1.17.1.8
  (S)-2,3,4,5-tetrahydrodipicolinate + NAD(+) + H2O = (2S,4S)-4-hydroxy-2,3,4,5-tetrahydrodipicolinate + NADH + H(+) [RHEA:35323]
  (S)-2,3,4,5-tetrahydrodipicolinate + NADP(+) + H2O = (2S,4S)-4-hydroxy-2,3,4,5-tetrahydrodipicolinate + NADPH + H(+) [RHEA:35331]
  Location: Cytoplasm
  Function: Catalyzes the conversion of 4-hydroxy-tetrahydrodipicolinate (HTPA) to tetrahydrodipicolinate.
  Evidence for the pathway: by sequence model

Sub-pathway: LL-2,6-diaminopimelate from (S)-tetrahydrodipicolinate (acetylase route)
Step 1 of 3: 2,3,4,5-tetrahydropyridine-2,6-dicarboxylate N-acetyltransferase, gene dapH (SPP_2152), UniProt C1CN43, EC 2.3.1.89
  (S)-2,3,4,5-tetrahydrodipicolinate + acetyl-CoA + H2O = L-2-acetamido-6-oxoheptanedioate + CoA [RHEA:13085]
  Function: Catalyzes the transfer of an acetyl group from acetyl-CoA to tetrahydrodipicolinate.
  Evidence for the pathway: by sequence model
Step 3 of 3: N-acetyldiaminopimelate deacetylase, gene SPP_2151, UniProt C1CN42, EC 3.5.1.47
  N-acetyl-(2S,6S)-2,6-diaminopimelate + H2O = (2S,6S)-2,6-diaminopimelate + acetate [RHEA:20405]
  Evidence for the pathway: by sequence model
